Pathway figure: Antifungal metabolite and peptide pathways are involved in non-host resistance against Colletotrichum species
Paper: Roles of EDR1 in non-host resistance of Arabidopsis. Kei Hiruma, et al. Plant Signal Behav. 2011 Nov 1;6(11):1831-1833. PMC3329361, F1

Caption: Antifungal metabolite and peptide pathways are involved in non-host resistance against Colletotrichum species. The PEN2 pathway is involved in the synthesis of antifungal metabolites required for preinvasive resistance against non-adapted fungal pathogens. It was recently reported that EDR1 functions independently of PEN2in cell-periphery resistance against non-adapted Colletotrichum species. EDR1 is required for pathogen-induced expression of four PDF genes that encode antifungal peptides (PDF1.2a, PDF1.2b, PDF1.2c, and PDF1.3). MYC2 is involved in repression of PDF1.2a, and genetic analysis suggests that EDR1 interferes with MYC2 to abrogate repression of PDF expression. In addition to induction of the PDFs, EDR1 probably regulates as yet unidentified pathways involved in preinvasive defense.
